protein N-terminal methyltransferase
Rhea reaction RHEA:54724

Enzyme classification: EC 2.1.1.244, protein N-terminal methyltransferase
Equation: N-terminal L-seryl-L-prolyl-L-lysyl-[protein] + 3 S-adenosyl-L-methionine = N-terminal N,N,N-trimethyl-L-seryl-L-prolyl-L-lysyl-[protein] + 3 S-adenosyl-L-homocysteine + 3 H(+)
Left side:
- N-terminal L-seryl-L-prolyl-L-lysyl-[protein]: GENERIC:13789; reactive part N-terminal L-seryl-L-prolyl-L-lysine residue (CHEBI:138061)
- 3 x S-adenosyl-L-methionine [S-adenosyl-L-methionine zwitterion]: CHEBI:59789; formula C15H23N6O5S, charge 1; SMILES C[S+](CC[C@H]([NH3+])C(=O)[O-])C[C@H]1O[C@@H](n2cnc3c(N)ncnc32)[C@H](O)[C@@H]1O
Right side:
- N-terminal N,N,N-trimethyl-L-seryl-L-prolyl-L-lysyl-[protein]: GENERIC:13973; reactive part N-terminal N,N,N-trimethyl-L-seryl-L-prolyl-L-lysine residue (CHEBI:138317)
- 3 x S-adenosyl-L-homocysteine [S-adenosyl-L-homocysteine zwitterion]: CHEBI:57856; formula C14H20N6O5S, charge 0; SMILES Nc1ncnc2c1ncn2[C@@H]1O[C@H](CSCC[C@H]([NH3+])C(=O)[O-])[C@@H](O)[C@H]1O
- 3 x H(+) [hydron]: CHEBI:15378; formula H, charge 1; SMILES [H+]
Reaction SMILES (left to right): *C(=O)[C@H](CCCC[NH3+])NC(=O)[C@@H]1CCCN1C(=O)[C@@H]([NH3+])CO.C[S+](CC[C@H]([NH3+])C(=O)[O-])C[C@H]1O[C@@H](N2C=NC3=C2N=CN=C3N)[C@H](O)[C@@H]1O.C[S+](CC[C@H]([NH3+])C(=O)[O-])C[C@H]1O[C@@H](N2C=NC3=C2N=CN=C3N)[C@H](O)[C@@H]1O.C[S+](CC[C@H]([NH3+])C(=O)[O-])C[C@H]1O[C@@H](N2C=NC3=C2N=CN=C3N)[C@H](O)[C@@H]1O>>*C(=O)[C@H](CCCC[NH3+])NC(=O)[C@@H]1CCCN1C(=O)[C@H](CO)[N+](C)(C)C.NC1=NC=NC2=C1N=CN2[C@@H]1O[C@H](CSCC[C@H]([NH3+])C(=O)[O-])[C@@H](O)[C@H]1O.NC1=NC=NC2=C1N=CN2[C@@H]1O[C@H](CSCC[C@H]([NH3+])C(=O)[O-])[C@@H](O)[C@H]1O.NC1=NC=NC2=C1N=CN2[C@@H]1O[C@H](CSCC[C@H]([NH3+])C(=O)[O-])[C@@H](O)[C@H]1O.[H+].[H+].[H+]
Status: approved, chemically balanced.
Cross-references: MetaCyc RXN-13225
Comment: Multi-step reaction: RHEA:54104 + RHEA:54716 + RHEA:54720

Enzymes curated in Swiss-Prot (18 proteins, 17 organisms):
- Homo sapiens (Human): NTMT1, N-terminal Xaa-Pro-Lys N-methyltransferase 1 (Q9BV86; experimental; PMID:20668449, PMID:26543159)
- Mus musculus (Mouse): Ntmt1, N-terminal Xaa-Pro-Lys N-methyltransferase 1 (Q8R2U4; experimental; PMID:20668449)
- Ailuropoda melanoleuca (Giant panda): NTMT1, N-terminal Xaa-Pro-Lys N-methyltransferase 1 (D2H163; by similarity)
- Arabidopsis thaliana (Mouse-ear cress): At5g44450, Alpha N-terminal protein methyltransferase 1 (Q5PP70)
- Bos taurus (Bovine): NTMT1, N-terminal Xaa-Pro-Lys N-methyltransferase 1 (Q2T9N3; by similarity)
- Caenorhabditis briggsae: homt-1, Alpha N-terminal protein methyltransferase 1 (A8WVR2)
- Caenorhabditis elegans: homt-1, Alpha N-terminal protein methyltransferase 1 (Q9N4D9; by similarity)
- Danio rerio (Zebrafish) (Brachydanio rerio): ntmt1, N-terminal Xaa-Pro-Lys N-methyltransferase 1 (Q6NWX7; by similarity)
- Dictyostelium discoideum (Social amoeba): DDB_G0269658, Alpha N-terminal protein methyltransferase 1 (Q55DH6)
- Drosophila melanogaster (Fruit fly): Ntmt, Alpha N-terminal protein methyltransferase 1 (Q6NN40)
- Oryza sativa subsp. indica (Rice): OsI_13745, Alpha N-terminal protein methyltransferase 1 (A2XMJ1)
- Oryza sativa subsp. japonica (Rice): Os03g0780900, Alpha N-terminal protein methyltransferase 1 (Q10CT5)
- Rattus norvegicus (Rat): Ntmt1, N-terminal Xaa-Pro-Lys N-methyltransferase 1 (Q5BJX0; by similarity)
- Saccharomyces cerevisiae (strain ATCC 204508 / S288c) (Baker's yeast): TAE1, Alpha N-terminal protein methyltransferase 1 (P38340)
- Schizosaccharomyces pombe (strain 972 / ATCC 24843) (Fission yeast): tae1, Alpha N-terminal protein methyltransferase 1 (O13748)
- Xenopus laevis (African clawed frog): ntmt1-a, N-terminal Xaa-Pro-Lys N-methyltransferase 1-A (Q4KL94; by similarity); ntmt1-b, N-terminal Xaa-Pro-Lys N-methyltransferase 1-B (Q4KLE6; by similarity)
- Xenopus tropicalis (Western clawed frog) (Silurana tropicalis): ntmt1, N-terminal Xaa-Pro-Lys N-methyltransferase 1 (B1H2P7; by similarity)

Literature: PMID:20668449, PMID:26543159
